Pyridoxine 5'-phosphate biosynthesis in Xanthomonas citri pv. citri (strain 306)

Class: Cofactor biosynthesis

Sub-pathway: pyridoxine 5'-phosphate from D-erythrose 4-phosphate
Step 3 of 5: Phosphoserine aminotransferase, gene serC (XAC1648), UniProt Q8PLY7, EC 2.6.1.52
  O-phospho-L-serine + 2-oxoglutarate = 3-phosphooxypyruvate + L-glutamate [RHEA:14329]
  4-(phosphooxy)-L-threonine + 2-oxoglutarate = (R)-3-hydroxy-2-oxo-4-phosphooxybutanoate + L-glutamate [RHEA:16573]
  Cofactors: pyridoxal 5'-phosphate
  Location: Cytoplasm
  Function: Catalyzes the reversible conversion of 3-phosphohydroxypyruvate to phosphoserine and of 3-hydroxy-2-oxo-4-phosphonooxybutanoate to phosphohydroxythreonine.
  Evidence for the pathway: by sequence model
Step 4 of 5: 4-hydroxythreonine-4-phosphate dehydrogenase, gene pdxA (XAC0864), UniProt Q8PP24, EC 1.1.1.262
  4-(phosphooxy)-L-threonine + NAD(+) = 3-amino-2-oxopropyl phosphate + CO2 + NADH [RHEA:32275]
  Cofactors: Zn(2+), Mg(2+), Co(2+)
  Location: Cytoplasm
  Evidence for the pathway: by sequence model
Step 5 of 5: Pyridoxine 5'-phosphate synthase, gene pdxJ (XAC0012), UniProt Q8PRF1, EC 2.6.99.2
  3-amino-2-oxopropyl phosphate + 1-deoxy-D-xylulose 5-phosphate = pyridoxine 5'-phosphate + phosphate + 2 H2O + H(+) [RHEA:15265]
  Location: Cytoplasm
  Function: Catalyzes the complicated ring closure reaction between the two acyclic compounds 1-deoxy-D-xylulose-5-phosphate (DXP) and 3-amino-2-oxopropyl phosphate (1-amino-acetone-3-phosphate or AAP) to form pyridoxine 5'-phosphate (PNP) and inorganic phosphate.
  Evidence for the pathway: by sequence model
